MCAM
Organism: Homo sapiens
Protein name: Cell surface glycoprotein MUC18

Ligands in cell-cell communication lists:
1. WNT5A (Protein Wnt-5a): listed by CellChatDB (via LIANA), CellChatDB v2, CellTalkDB, Cellinker (via LIANA), ConnectomeDB2025, EMBRACE (via LIANA), LIANA consensus, LRdb, NicheNet v2, OmniPath ligrecextra, Ramilowski 2015, connectomeDB2020, iTALK; ncWNT signalling; secreted signaling; secreted ligand; literature supported; PMID 24335906
2. LGALS3 (Galectin-3): listed by Cellinker (via LIANA), ConnectomeDB2025, LIANA consensus, NicheNet v2; PMID 28364041
3. CNTN1 (Contactin-1): listed by CellPhoneDB v5, ICELLNET v2, NicheNet v2; adhesion-adhesion; Cell adhesion; PMID 35922511
4. MCAM (Cell surface glycoprotein MUC18): listed by ConnectomeDB2025, ICELLNET v2, connectomeDB2020; Cell adhesion; plasma membrane ligand; PMID 17982057
5. NTN1 (Netrin-1): listed by ConnectomeDB2025, LIANA consensus, connectomeDB2020; secreted ligand; PMID 25656845
6. ANGPTL2 (Angiopoietin-related protein 2): listed by ConnectomeDB2025; inferred from the human pair; PMID 33747748
7. CD226 (CD226 antigen): listed by NicheNet v2
8. FGFR4 (Fibroblast growth factor receptor 4): listed by Cellinker (via LIANA)
9. S100A8 (Protein S100-A8): listed by ConnectomeDB2025; PMID 27151304
10. S100A9 (Protein S100-A9): listed by ConnectomeDB2025; PMID 27151304